Reaction: 5-Hydroxy-1-(4-hydroxyphenyl)-3-decanone = 1-(4-Hydroxyphenyl)-1-decene-3,5-dione
Not balanced or not checked.
Compounds:
- 5-Hydroxy-1-(4-hydroxyphenyl)-3-decanone (MNXM10309; chebi:81312), C16H24O3, charge 0, SMILES CCCCCC(O)CC(=O)CCC1=CC=C(O)C=C1
- 1-(4-Hydroxyphenyl)-1-decene-3,5-dione (MNXM1372205; seedM:cpd17841), C16H20O3, charge 0, SMILES CCCCCC(=O)/C=C(O)/C=C/C1=CC=C(O)C=C1

The same reaction in each source database:
- ModelSEED: 4 H+ + 1-(4-Hydroxyphenyl)-1-decene-3,5-dione = 5-Hydroxy-1-(4-hydroxyphenyl)-3-decanone

Names: R08798

Source identifiers: ModelSEED rxn15794
MetaNetX MNXR196187
